MNXR122249: sn-2 acyl-lipid omega-3 desaturase (ferredoxin)

Reaction: 2 a reduced ferredoxin [iron-sulfur] cluster + 2 H(+) + O2 + 1-18:2-2-18:2-digalactosyldiacylglycerol = 2 an oxidized ferredoxin [iron-sulfur] cluster + 1-18:2-2-18:3-digalactosyldiacylglycerol + 2 H2O
Mass and charge balanced.
Compounds:
- a reduced ferredoxin [iron-sulfur] cluster (MNXM169; metacycM:Reduced-ferredoxins), Fe2S2*8, charge 1, SMILES [*][*][Fe+2]1([*][*])[S-2][Fe+3]([*][*])([*][*])[S-2]1
- H(+) (MNXM1; mnx:PROTON), H, charge 1, SMILES [H+]
- O2 (MNXM735438; chebi:15379), O2, charge 0, SMILES O=O
- 1-18:2-2-18:2-digalactosyldiacylglycerol (MNXM9563; metacycM:CPD-8082), C51H88O15, charge 0, SMILES CCCCC/C=C\C/C=C\CCCCCCCC(=O)OC[C@H](CO[C@@H]1O[C@H](CO[C@@H]2O[C@H](CO)[C@H](O)[C@H](O)[C@H]2O)[C@H](O)[C@H](O)[C@H]1O)OC(=O)CCCCCCC/C=C\C/C=C\CCCCC
- an oxidized ferredoxin [iron-sulfur] cluster (MNXM178; metacycM:Oxidized-ferredoxins), Fe2S2*8, charge 2, SMILES [*][*][Fe+3]1([*][*])[S-2][Fe+3]([*][*])([*][*])[S-2]1
- 1-18:2-2-18:3-digalactosyldiacylglycerol (MNXM9565; metacycM:CPD-8083), C51H86O15, charge 0, SMILES CC/C=C\C/C=C\C/C=C\CCCCCCCC(=O)O[C@H](COC(=O)CCCCCCC/C=C\C/C=C\CCCCC)CO[C@@H]1O[C@H](CO[C@@H]2O[C@H](CO)[C@H](O)[C@H](O)[C@H]2O)[C@H](O)[C@H](O)[C@H]1O
- H2O (WATER; mnx:WATER), H2O, charge 0, SMILES [H]O[H]
EC numbers: 1.14.19.35 (sn-2 acyl-lipid omega-3 desaturase (ferredoxin))

The same reaction in each source database:
- MetaCyc RXN-8313: 1-18:2-2-18:2-digalactosyldiacylglycerol + dioxygen + 2 a reduced ferredoxin [iron-sulfur] cluster + 2 H+ => 1-18:2-2-18:3-digalactosyldiacylglycerol + 2 H2O + 2 an oxidized ferredoxin [iron-sulfur] cluster
